Organism: Clostridium tetani (strain Massachusetts / E88)

Member: Elongation factor P, gene efp (CTC_01591), UniProt Q894F6
  Location: Cytoplasm
  Function: Involved in peptide bond synthesis. Stimulates efficient translation and peptide-bond synthesis on native or reconstituted 70S ribosomes in vitro. Probably functions indirectly by altering the affinity of the ribosome for aminoacyl-tRNA, thus increasing their reactivity as acceptors for peptidyl transferase.
  Evidence for the pathway: by sequence model

Pathway: polypeptide chain elongation (protein biosynthesis) in Clostridium tetani (strain Massachusetts / E88).
